2,6-Naphthalenedisulfonic acid (cpd14913) in ModelSEED biochemistry

formula C10H6O6S2, charge -2, mass 286.0; SMILES O=S(=O)([O-])c1ccc2cc(S(=O)(=O)[O-])ccc2c1; InChIKey FITZJYAVATZPMJ-UHFFFAOYSA-L

KEGG C16194

Consumed in:
- O2 + 2 H+ + 2,6-Naphthalenedisulfonic acid => Sulfite + 1,2-Dihydroxynaphthalene-6-sulfonate (rxn07497, EC 1.14.99.-)
- O2 + AH2 + 2,6-Naphthalenedisulfonic acid <=> Sulfite + A + 1,2-Dihydroxynaphthalene-6-sulfonate (rxn12014, EC 1.14.99.-)